Defective TBXAS1 causes GHDD

Organism: Homo sapiens
Source: Reactome R-HSA-5579032

Thromboxane-A synthase (TBXAS1), an enzyme of the arachidonic acid cascade, produces thromboxane A2 (TXA2) from prostaglandin H2 (PGH2). Together with prostacyclin (PGI2), TXA2 plays a key role in the maintenance of haemostasis. It is also a constrictor of vascular and respiratory smooth muscle and implicated in the induction of osteoclast differentiation and activation. Defects in TBXAS1 can cause Ghosal hematodiaphyseal dysplasia (GHDD; MIM:231095), a rare autosomal recessive disorder characterised by increased bone density with predominant diaphyseal involvement and aregenerative anemia, a bone marrow failure where functional marrow cells are regenerated slowly or not at all (Genevieve et al. 2008).
PMID: 18264100

Parent pathway: Metabolic disorders of biological oxidation enzymes

Steps:

Step 1: Defective TBXAS1 does not isomerise PGH2 to TXA2
Failed reaction: it does not take place, and no products form. Normal inputs: PGH2
Compartment: endoplasmic reticulum lumen
Defective catalyst: TBXAS1 mutants [endoplasmic reticulum membrane], lacking its normal thromboxane-A synthase activity (EC 5.3.99.5)
Thromboxane-A synthase (TBXAS1), an enzyme of the arachidonic acid cascade, produces thromboxane A2 (TXA2) from prostaglandin H2 (PGH2). Together with prostacyclin (PGI2), TXA2 plays a key role in the maintenance of haemostasis. It is also a constrictor of vascular and respiratory smooth muscle and implicated in the induction of osteoclast differentiation and activation. Defects in TBXAS1 can cause Ghosal hematodiaphyseal dysplasia (GHDD; MIM:231095), a rare autosomal recessive disorder characterised by increased bone density with predominant diaphyseal involvement and aregenerative anemia, a bone marrow failure where functional marrow cells are regenerated slowly or not at all. Mutations that can cause GHDD are L488P, L83P, G482W and R413E (Genevieve et al. 2008).
Where:
  PGH2 = prostaglandin H2(1-)
  TBXAS1 mutants = any of TBXAS1 G482W, TBXAS1 L488P, TBXAS1 L83P, TBXAS1 R413E
PMID: 18264100

Participating genes (1): TBXAS1